Type: synthetic organic

Targets:
CCR2 [CCR2] (antagonist; pKi 7.2; human; PMID 12954060)
CCR2 [CCR2] (antagonist; pKi 8.2; human; PMID 12954060, 10318947)
CCR5 [CCR5] (antagonist, selective; pKi 7.5; human; PMID 16476734)

Ligand: TAK-779